Drug group: Anti-HCV agent
KEGG drug group DG03198

[Class]
  Antiviral

[Members]
  HCV NS3/4A protease inhibitor
  D09012  Telaprevir (JAN/USAN/INN)
  D08876  Boceprevir (INN/USAN)
  D10462  Faldaprevir sodium (JAN/USAN)
  DG01246  Simeprevir
  D10081  Simeprevir (JAN/USAN)
  D10469  Simeprevir sodium (JAN)
  D10093  Asunaprevir (JAN/USAN)
  DG03051  Grazoprevir
  D11565  Grazoprevir (USAN/INN)
  D10639  Grazoprevir (USAN); Grazoprevir hydrate (JAN)
  DG01815  Danoprevir
  D09884  Danoprevir (USAN/INN)
  D09885  Danoprevir sodium (USAN)
  DG01816  Deldeprevir
  D10393  Deldeprevir (USAN/INN)
  D10394  Deldeprevir sodium (USAN)
  DG01820  Paritaprevir
  D10580  Paritaprevir (USAN/INN)
  D10597  Paritaprevir hydrate (JAN)
  DG01983  Glecaprevir
  D10814  Glecaprevir (USAN/INN)
  D10815  Glecaprevir hydrate (JAN)
  D03501  Ciluprevir (USAN/INN)
  D09644  Narlaprevir (USAN/INN)
  D09987  Vaniprevir (JAN/USAN/INN)
  D10166  Sovaprevir (USAN)
  D10408  Vedroprevir (USAN/INN)
  D10899  Voxilaprevir (USAN/INN)
  HCV NS5A inhibitor
  DG01669  Daclatasvir
  D10065  Daclatasvir (USAN)
  D10105  Daclatasvir dihydrochloride (USAN); Daclatasvir hydrochloride (JAN)
  D10625  Elbasvir (JAN/USAN/INN)
  D12247  Coblopasvir (INN)
  DG03286  Ravidasvir
  D12744  Ravidasvir (USAN/INN)
  D12745  Ravidasvir hydrochloride (USAN)
  DG01818  Ledipasvir
  D10442  Ledipasvir (USAN/INN)
  D10599  Ledipasvir acetonate (JAN)
  DG01819  Ombitasvir
  D10576  Ombitasvir (USAN/INN)
  D10598  Ombitasvir hydrate (JAN)
  D10665  Samatasvir (USAN/INN)
  D10806  Velpatasvir (JAN/USAN/INN)
  D10816  Pibrentasvir (JAN/USAN/INN)
  D11217  Ruzasvir (USAN/INN)
  HCV NS5B polymerase inhibitor
  D00423  Ribavirin (JP18/USP/INN)  <JP/US>
  D10366  Sofosbuvir (JAN/USAN/INN)  <US>
  DG01886  Dasabuvir
  D10553  Dasabuvir (USAN/INN)
  D10581  Dasabuvir sodium hydrate
  DG01824  Beclabuvir
  D10610  Beclabuvir (USAN/INN)
  D10611  Beclabuvir hydrochloride (JAN/USAN)
  DG01828  Deleobuvir
  D10554  Deleobuvir (USAN/INN)
  D10622  Deleobuvir sodium (JAN/USAN)
  DG03210  Bemnifosbuvir
  D12255  Bemnifosbuvir (USAN)
  D12260  Bemnifosbuvir sulfate (USAN)
  D08951  Nesbuvir (USAN)
  D09616  Filibuvir (USAN/INN)
  D09971  Tegobuvir (USAN/INN)
  D10165  Setrobuvir (USAN)
  D10425  Lomibuvir (USAN/INN)
  D10996  Uprifosbuvir (USAN/INN)
  D10477  Mericitabine (USAN/INN)
  alpha-Glucosidase inhibitor, antiviral
  D03433  Celgosivir hydrochloride (USAN)
  D10578  Ledipasvir and sofosbuvir  <JP/US>
  D10582  Dasabuvir, ombitasvir, paritaprevir and ritonavir
  D10745  Ombitasvir, paritaprevir and ritonavir
  D10778  Elbasvir and grazoprevir  <US>
  D10827  Sofosbuvir and velpatasvir  <JP/US>
  D10900  Sofosbuvir, velpatasvir and voxilaprevir  <US>
  D11014  Glecaprevir and pibrentasvir  <JP/US>
  D10882  Daclatasvir, asunaprevir and beclabuvir
